# SM-17466
KEGG compound C12018

[Properties]
  Formula: C20H21N4O5S2
  Exact mass: 461.0953
  Mol weight: 461.5345

[Cross-references]
  PubChem: 14175
  ChEBI: 29675
  NIKKAJI: J660.155C
